MNXR204068: reaction in the MetaNetX namespace

Reaction: PMF [side 1] + 7-beta-OH-gliclazide-glucuronide [side 1] = PMF [side 2] + 7-beta-OH-gliclazide-glucuronide [side 2]
Mass and charge balanced. Transport between compartments.
Compounds:
- PMF (MNXM01; mnx:PMF), H, charge 1, SMILES [H+]
- 7-beta-OH-gliclazide-glucuronide (MNXM1560297; vmhM:7bhglzglc), C21H27N3O10S, charge -2, SMILES CC1=CC=C(S(=O)(=O)NC(=O)[N-]N2CC3CC(OC4OC(C(=O)[O-])C(O)C(O)C4O)CC3C2)C=C1

The same reaction in each source database:
- VMH 7BHGLZGLCt2: h [extracellular] + 7-beta-OH-gliclazide-glucuronide [extracellular] => h [cytosol] + 7-beta-OH-gliclazide-glucuronide [cytosol]
- VMH 7BHGLZGLCt2pp: h [periplasm] + 7-beta-OH-gliclazide-glucuronide [periplasm] => h [cytosol] + 7-beta-OH-gliclazide-glucuronide [cytosol]
